Organism: Homo sapiens
Source: DisGeNet, disease

Members (3):
1. SCN10A, SCN11A, SCN9A

Category: Primary Erythermalgia